4-amino-2-methyl-5-diphosphomethylpyrimidine biosynthesis I

Source: MetaCyc pathway diagram

Processes:
1. SAM + AIR => HMP-P + CO + formate + 5'-deoxyadenosine + 3 H+ + met
   catalysed by: ThiC; phosphomethylpyrimidine synthase [chloroplast]; ThiC (inhibited by HMP-P, thiamine)
2. ATP + HMP-P => HMP-PP + ADP
   catalysed by: THI20; ThiD; THI21; 4-amino-2-methyl-5-phosphomethylpyrimidine kinase

Identifier: PWY-6890
